MNXR179306: BETAGALACTOSID-RXN

Reaction: alpha-lactose (MNXM1104434) + H2O (WATER) = beta-D-glucose (MNXM1364060) + aldehydo-D-galactose (MNXM162496)
Mass and charge balanced.
Compounds:
- alpha-lactose (MNXM1104434; chebi:36219), C12H22O11, charge 0, SMILES OC[C@H]1O[C@@H](O[C@H]2[C@H](O)[C@@H](O)[C@@H](O)O[C@@H]2CO)[C@H](O)[C@@H](O)[C@H]1O
- H2O (WATER; mnx:WATER), H2O, charge 0, SMILES [H]O[H]
- beta-D-glucose (MNXM1364060; chebi:15903), C6H12O6, charge 0, SMILES OC[C@H]1O[C@@H](O)[C@H](O)[C@@H](O)[C@@H]1O
- aldehydo-D-galactose (MNXM162496; chebi:17118), C6H12O6, charge 0, SMILES O=C[C@H](O)[C@@H](O)[C@@H](O)[C@H](O)CO

The same reaction in each source database:
- ModelSEED rxn30623 (BETAGALACTOSID-RXN; reac_212): H2O + LACT = beta-D-Glucose + Galactose
